Rnpep, arginyl aminopeptidase (aminopeptidase B) (Rattus norvegicus)

Lipid-related gene in the LIPID MAPS Proteome Database (LMP012772). Gene ID 81761. UniProt O09175.

Alternate names: aminopeptidase B; AP-B; RNPEP; arginine aminopeptidase; cytosol aminopeptidase IV;
Map Location: 13q13
EC Number: 3.4.11.6
Summary: binds zinc; catalyzes the release of N-terminal Arg and Lys from oligopeptides when P1' is not Pro [RGD, Feb 2006]
Catalytic Activity: Release of N-terminal Arg and Lys from oligopeptides when P1' is not Pro. Also acts on arylamides of Arg and Lys.
Cofactor: Name=Zn(2+); Xref=ChEBI:CHEBI:29105; Evidence= ; Note=Binds 1 zinc ion per subunit. ;
Function: Exopeptidase which selectively removes arginine and/or lysine residues from the N-terminus of several peptide substrates including Arg(0)-Leu-enkephalin, Arg(0)-Met-enkephalin and Arg(- 1)-Lys(0)-somatostatin-14. Can hydrolyze leukotriene A4 (LTA-4) into leukotriene B4 (LTB-4).
Similarity: Belongs to the peptidase M1 family
Subcellular Location: Secreted.
Subunit: Monomer.
Tissue Specificity: Widely expressed.
GO function: aminopeptidase activity (IDA); cobalt ion binding (IDA); copper ion binding (IDA); metalloaminopeptidase activity (IDA); peptide binding (IDA); zinc ion binding (NAS)
GO process: aging (IEP); leukotriene biosynthetic process (IEA); negative regulation of blood pressure (IMP); protein processing (NAS); proteolysis (IC); retina development in camera-type eye (IEP)
GO component: external side of plasma membrane (IDA); extracellular region (IDA); extracellular space (IDA); Golgi apparatus (NAS); neuron projection (IDA); plasma membrane (IDA); secretory granule (IDA)
Domains: Armadillo-type fold; Pept_M1_aminopeptidase-B; Peptidase M1, alanine aminopeptidase/leukotriene A4 hydrolase; Peptidase M1, leukotriene A4 hydrolase, aminopeptidase C-terminal; Peptidase M1, membrane alanine aminopeptidase, N-terminal